GAGE10 (Homo sapiens): relations recorded in Comparative Toxicogenomics Database

GAGE10 is affected by benzo[a]pyrene [PMID 27901495]; clothianidin [PMID 31626844].